Relations of Homo sapiens HPS4 in Comparative Toxicogenomics Database, through Pathway Commons
This database curates links between chemicals and genes. Its gene-to-gene pairs are inferred by rule, often only because both genes are linked to the same chemical, so the cited papers may not show a direct effect.

HPS4 has its expression controlled by NOG [PMID 27188386].
HPS4 is affected by Arsenic [PMID 24525453]; CGP 52608 [PMID 28238834]; FR900359 [PMID 37730182]; Lactic Acid [PMID 30851411]; aflatoxin B1 [PMID 30157460]; all-trans-retinoic acid [PMID 33167477]; benzo[a]pyrene [PMID 27901495]; caffeine [PMID 35688186]; dorsomorphin [PMID 27188386]; doxorubicin [PMID 29803840]; methylparaben [PMID 31745603]; sodium arsenite [PMID 29319823]; sunitinib [PMID 31533062]; theophylline [PMID 18951874]; valproic acid [PMID 23179753, 24935251, 25979313, 26272509, 27188386].
HPS4 is in a complex with RORA.